Relations of Homo sapiens EZHIP in Comparative Toxicogenomics Database, through Pathway Commons

EZHIP is affected by arsenite(3-) [PMID 23974009]; benzo[a]pyrene [PMID 27901495]; benzo[e]pyrene [PMID 30157460]; iron dichloride [PMID 35984750]; methapyrilene [PMID 30157460]; valproic acid [PMID 29154799].